bisphenol A (part 3 of 5)
Gallus gallus, Comparative Toxicogenomics Database, MeSH C006780

- belnacasan inhibits the reaction [Selenium deficiency promotes the reaction [bisphenol A results in increased expression of IL18 protein]] (PMID 39095152)
- bisphenol A promotes the reaction [Selenium deficiency results in increased expression of IL18 mRNA] (PMID 39095152)
- bisphenol A promotes the reaction [Selenium deficiency results in increased expression of IL18 protein] (PMID 39095152)
- Selenium deficiency promotes the reaction [bisphenol A results in increased expression of IL18 mRNA] (PMID 39095152)
- Selenium deficiency promotes the reaction [bisphenol A results in increased expression of IL18 protein] (PMID 39095152)
- Sodium Selenite deficiency promotes the reaction [bisphenol A results in increased expression of IL18 mRNA] (PMID 38626692)
- Sodium Selenite deficiency promotes the reaction [bisphenol A results in increased expression of IL18 protein] (PMID 38626692)
- ursodoxicoltaurine inhibits the reaction [bisphenol A promotes the reaction [Selenium deficiency results in increased expression of IL18 mRNA]] (PMID 39095152)
- ursodoxicoltaurine inhibits the reaction [bisphenol A promotes the reaction [Selenium deficiency results in increased expression of IL18 protein]] (PMID 39095152)
- ursodoxicoltaurine inhibits the reaction [Selenium deficiency promotes the reaction [bisphenol A results in increased expression of IL18 mRNA]] (PMID 39095152)
- ursodoxicoltaurine inhibits the reaction [Selenium deficiency promotes the reaction [bisphenol A results in increased expression of IL18 protein]] (PMID 39095152)
- 4-(6-bromo-1,3-benzodioxol-5-yl)-3a,4,5,9b-3H-cyclopenta(c)quinoline inhibits the reaction [bisphenol A results in increased expression of IL1B mRNA] (PMID 37454720)
- 4-(6-bromo-1,3-benzodioxol-5-yl)-3a,4,5,9b-3H-cyclopenta(c)quinoline inhibits the reaction [bisphenol A results in increased expression of IL1B protein] (PMID 37454720)
- Acetylcysteine inhibits the reaction [bisphenol A promotes the reaction [Selenium deficiency results in increased expression of IL1B mRNA]] (PMID 39095152)
- Acetylcysteine inhibits the reaction [bisphenol A promotes the reaction [Selenium deficiency results in increased expression of IL1B protein]] (PMID 39095152)
- Acetylcysteine inhibits the reaction [Selenium deficiency promotes the reaction [bisphenol A results in increased expression of IL1B mRNA]] (PMID 39095152)
- Acetylcysteine inhibits the reaction [Selenium deficiency promotes the reaction [bisphenol A results in increased expression of IL1B protein]] (PMID 39095152)
- belnacasan inhibits the reaction [bisphenol A promotes the reaction [Selenium deficiency results in increased expression of IL1B mRNA]] (PMID 39095152)
- belnacasan inhibits the reaction [bisphenol A promotes the reaction [Selenium deficiency results in increased expression of IL1B protein]] (PMID 39095152)
- belnacasan inhibits the reaction [Selenium deficiency promotes the reaction [bisphenol A results in increased expression of IL1B mRNA]] (PMID 39095152)
- belnacasan inhibits the reaction [Selenium deficiency promotes the reaction [bisphenol A results in increased expression of IL1B protein]] (PMID 39095152)
- [bisphenol A co-treated with Selenium deficiency] results in increased expression of IL1B mRNA (PMID 37422542)
- [bisphenol A co-treated with Selenium deficiency] results in increased expression of IL1B protein (PMID 39095152)
- bisphenol A promotes the reaction [Selenium deficiency results in increased expression of IL1B mRNA] (PMID 39095152)
- bisphenol A promotes the reaction [Selenium deficiency results in increased expression of IL1B protein] (PMID 37422542, 39095152)
- Selenium deficiency promotes the reaction [bisphenol A results in increased expression of IL1B mRNA] (PMID 39095152)
- Selenium deficiency promotes the reaction [bisphenol A results in increased expression of IL1B protein] (PMID 39095152)
- Sodium Selenite deficiency promotes the reaction [bisphenol A results in increased expression of IL1B mRNA] (PMID 38626692)
- Sodium Selenite deficiency promotes the reaction [bisphenol A results in increased expression of IL1B protein] (PMID 38626692)
- ursodoxicoltaurine inhibits the reaction [bisphenol A promotes the reaction [Selenium deficiency results in increased expression of IL1B mRNA]] (PMID 39095152)
- ursodoxicoltaurine inhibits the reaction [bisphenol A promotes the reaction [Selenium deficiency results in increased expression of IL1B protein]] (PMID 39095152)
- ursodoxicoltaurine inhibits the reaction [Selenium deficiency promotes the reaction [bisphenol A results in increased expression of IL1B mRNA]] (PMID 39095152)
- ursodoxicoltaurine inhibits the reaction [Selenium deficiency promotes the reaction [bisphenol A results in increased expression of IL1B protein]] (PMID 39095152)
- bisphenol A promotes the reaction [Selenium deficiency results in increased expression of IL6 mRNA] (PMID 37422542)
- bisphenol A promotes the reaction [Selenium deficiency results in increased expression of IL6 protein] (PMID 37422542)
- Sodium Selenite deficiency promotes the reaction [bisphenol A results in increased expression of IL6 mRNA] (PMID 38626692)
- bisphenol A results in increased expression of and results in increased phosphorylation of JAK2 protein (PMID 38626692)
- Sodium Selenite deficiency promotes the reaction [bisphenol A results in increased expression of and results in increased phosphorylation of JAK2 protein] (PMID 38626692)
- Sodium Selenite deficiency promotes the reaction [bisphenol A results in increased expression of JAK2 mRNA] (PMID 38626692)
- Sodium Selenite deficiency promotes the reaction [bisphenol A results in increased expression of LITAF mRNA] (PMID 38626692)
- 4-(6-bromo-1,3-benzodioxol-5-yl)-3a,4,5,9b-3H-cyclopenta(c)quinoline inhibits the reaction [bisphenol A results in increased expression of LPCAT3 mRNA] (PMID 37454720)
- [4-(6-bromo-1,3-benzodioxol-5-yl)-3a,4,5,9b-3H-cyclopenta(c)quinoline co-treated with bisphenol A] results in increased expression of LPL mRNA (PMID 37454720)
- bisphenol A inhibits the reaction [Dietary Fats results in increased expression of LPL mRNA] (PMID 33010594)
- [bisphenol A co-treated with Selenium deficiency] results in increased expression of MAP1LC3A protein (PMID 37683847)
- [bisphenol A co-treated with Sodium Selenite deficiency] results in increased lipidation of and results in increased localization of MAP1LC3A protein (PMID 37683847)
- Selenium deficiency promotes the reaction [bisphenol A results in increased expression of MAP1LC3A mRNA] (PMID 35830335)
- [bisphenol A co-treated with Selenium deficiency] results in increased expression of MAP1LC3B protein (PMID 37683847)
- [bisphenol A co-treated with Selenium deficiency] results in increased lipidation of and results in increased localization of MAP1LC3B protein (PMID 37683847)
- bisphenol A promotes the reaction [Selenium deficiency results in increased expression of MAP1LC3B mRNA] (PMID 35830335)
- Selenium deficiency promotes the reaction [bisphenol A results in increased expression of MAP1LC3B mRNA] (PMID 35830335)
- Eucalyptol inhibits the reaction [bisphenol A results in increased expression of MAPK3 mRNA] (PMID 35483150)
- Eucalyptol inhibits the reaction [bisphenol A results in increased expression of MAPK3 protein] (PMID 35483150)
- Eucalyptol inhibits the reaction [bisphenol A results in increased expression of MAPK8 mRNA] (PMID 35483150)
- [bisphenol A co-treated with Selenium deficiency] results in increased expression of MFF mRNA (PMID 37683847)
- [bisphenol A co-treated with Selenium deficiency] results in increased expression of MFF protein (PMID 37683847)
- [bisphenol A co-treated with Sodium Selenite deficiency] results in increased expression of MFF mRNA (PMID 37683847)
- [bisphenol A co-treated with Sodium Selenite deficiency] results in increased expression of MFF protein (PMID 37683847)
- MitoTEMPO inhibits the reaction [[bisphenol A co-treated with Sodium Selenite deficiency] results in increased expression of MFF protein] (PMID 37683847)
- 2-(4-morpholinyl)-8-phenyl-4H-1-benzopyran-4-one promotes the reaction [[bisphenol A co-treated with Selenium deficiency] results in decreased expression of MFN1 mRNA] (PMID 37012668)
- 2-(4-morpholinyl)-8-phenyl-4H-1-benzopyran-4-one promotes the reaction [[bisphenol A co-treated with Selenium deficiency] results in decreased expression of MFN1 protein] (PMID 37012668)
- Acetylcysteine inhibits the reaction [[bisphenol A co-treated with Selenium deficiency] results in decreased expression of MFN1 mRNA] (PMID 37012668)
- Acetylcysteine inhibits the reaction [[bisphenol A co-treated with Selenium deficiency] results in decreased expression of MFN1 protein] (PMID 37012668)
- [bisphenol A co-treated with Selenium deficiency] results in decreased expression of MFN1 mRNA (PMID 37012668, 37683847)
- [bisphenol A co-treated with Selenium deficiency] results in decreased expression of MFN1 protein (PMID 37012668, 37683847)
- [bisphenol A co-treated with Sodium Selenite deficiency] results in decreased expression of MFN1 mRNA (PMID 37683847)
- [bisphenol A co-treated with Sodium Selenite deficiency] results in decreased expression of MFN1 protein (PMID 37683847)
- MIR215 affects the reaction [[bisphenol A co-treated with Selenium deficiency] results in decreased expression of MFN1 mRNA] (PMID 37012668)
- MIR215 affects the reaction [[bisphenol A co-treated with Selenium deficiency] results in decreased expression of MFN1 protein] (PMID 37012668)
- MitoTEMPO inhibits the reaction [[bisphenol A co-treated with Sodium Selenite deficiency] results in decreased expression of MFN1 protein] (PMID 37683847)
- 2-(4-morpholinyl)-8-phenyl-4H-1-benzopyran-4-one promotes the reaction [[bisphenol A co-treated with Selenium deficiency] results in decreased expression of MFN2 mRNA] (PMID 37012668)
- 2-(4-morpholinyl)-8-phenyl-4H-1-benzopyran-4-one promotes the reaction [[bisphenol A co-treated with Selenium deficiency] results in decreased expression of MFN2 protein] (PMID 37012668)
- Acetylcysteine inhibits the reaction [[bisphenol A co-treated with Selenium deficiency] results in decreased expression of MFN2 mRNA] (PMID 37012668)
- Acetylcysteine inhibits the reaction [[bisphenol A co-treated with Selenium deficiency] results in decreased expression of MFN2 protein] (PMID 37012668)
- [bisphenol A co-treated with Selenium deficiency] results in decreased expression of MFN2 mRNA (PMID 37012668, 37683847)
- [bisphenol A co-treated with Selenium deficiency] results in decreased expression of MFN2 protein (PMID 37012668, 37683847)
- [bisphenol A co-treated with Sodium Selenite deficiency] results in decreased expression of MFN2 mRNA (PMID 37683847)
- [bisphenol A co-treated with Sodium Selenite deficiency] results in decreased expression of MFN2 protein (PMID 37683847)
- MIR215 affects the reaction [[bisphenol A co-treated with Selenium deficiency] results in decreased expression of MFN2 mRNA] (PMID 37012668)
- MIR215 affects the reaction [[bisphenol A co-treated with Selenium deficiency] results in decreased expression of MFN2 protein] (PMID 37012668)
- MitoTEMPO inhibits the reaction [[bisphenol A co-treated with Sodium Selenite deficiency] results in decreased expression of MFN2 protein] (PMID 37683847)
- [Selenium deficiency co-treated with bisphenol A] results in decreased expression of MIR12222 (PMID 37422542)
- bisphenol A inhibits the reaction [Selenium deficiency results in increased expression of MIR148B protein] (PMID 37422542)
- [Selenium deficiency co-treated with bisphenol A] results in decreased expression of MIR1710 (PMID 37422542)
- bisphenol A inhibits the reaction [Selenium deficiency results in increased expression of MIR1747 protein] (PMID 37422542)
- [bisphenol A co-treated with Selenium deficiency] results in increased expression of MIR215 mRNA (PMID 37012668)
- MIR215 affects the reaction [[bisphenol A co-treated with Selenium deficiency] results in decreased expression of OPA1 mRNA] (PMID 37012668)
- MIR215 affects the reaction [[bisphenol A co-treated with Selenium deficiency] results in decreased expression of OPA1 protein] (PMID 37012668)
- MIR215 affects the reaction [[bisphenol A co-treated with Selenium deficiency] results in decreased expression of PIK3CA mRNA] (PMID 37012668)
- bisphenol A promotes the reaction [Selenium deficiency results in decreased expression of MIR26A1 protein] (PMID 37422542)
- bisphenol A inhibits the reaction [Selenium deficiency results in increased expression of MIR6641 protein] (PMID 37422542)
- bisphenol A inhibits the reaction [Selenium deficiency results in increased expression of MIR7442 protein] (PMID 37422542)
- bisphenol A inhibits the reaction [Selenium deficiency results in increased expression of MIR7467 protein] (PMID 37422542)
- bisphenol A promotes the reaction [Selenium deficiency results in increased expression of MLKL mRNA] (PMID 35461921, 37422542)
- bisphenol A promotes the reaction [Selenium deficiency results in increased expression of MLKL protein] (PMID 35461921, 37422542)
- Eucalyptol inhibits the reaction [bisphenol A results in increased expression of MLKL mRNA] (PMID 35483150)
- Eucalyptol inhibits the reaction [bisphenol A results in increased expression of MLKL protein] (PMID 35483150)
- Selenium deficiency promotes the reaction [bisphenol A results in increased expression of MLKL mRNA] (PMID 35461921, 35616291)
- Selenium deficiency promotes the reaction [bisphenol A results in increased expression of MLKL protein] (PMID 35461921, 35616291)
- bisphenol A promotes the reaction [Selenium deficiency results in decreased expression of MSRB1 mRNA] (PMID 35830335)
- Selenium deficiency promotes the reaction [bisphenol A results in decreased expression of MSRB1 mRNA] (PMID 35830335)
- bisphenol A promotes the reaction [Selenium deficiency results in decreased expression of MTOR mRNA] (PMID 35830335)
- Selenium deficiency promotes the reaction [bisphenol A results in decreased expression of MTOR mRNA] (PMID 35830335)
- Sodium Selenite deficiency promotes the reaction [bisphenol A results in decreased expression of MYOD1 mRNA] (PMID 38626692)
- Sodium Selenite deficiency promotes the reaction [bisphenol A results in decreased expression of MYOD1 protein] (PMID 38626692)
- Sodium Selenite deficiency promotes the reaction [bisphenol A results in decreased expression of MYOG mRNA] (PMID 38626692)
- Sodium Selenite deficiency promotes the reaction [bisphenol A results in decreased expression of MYOG protein] (PMID 38626692)
- [bisphenol A co-treated with Selenium deficiency] results in decreased expression of NDUFB8 protein (PMID 37683847)
- [bisphenol A co-treated with Sodium Selenite deficiency] results in decreased expression of NDUFB8 protein (PMID 37683847)
- 4,4',4''-(4-propyl-((1)H)-pyrazole-1,3,5-triyl) tris-phenol inhibits the reaction [bisphenol A results in decreased expression of NFE2L2 mRNA] (PMID 34363818)
- Acetylcysteine inhibits the reaction [bisphenol A results in decreased expression of NFE2L2 mRNA] (PMID 34363818)
- Genistein inhibits the reaction [bisphenol A results in decreased expression of NFE2L2 mRNA] (PMID 34363818)
- Acetylcysteine inhibits the reaction [bisphenol A promotes the reaction [Selenium deficiency results in increased expression of NLRP3 mRNA]] (PMID 39095152)
- Acetylcysteine inhibits the reaction [bisphenol A promotes the reaction [Selenium deficiency results in increased expression of NLRP3 protein]] (PMID 39095152)
- Acetylcysteine inhibits the reaction [Selenium deficiency promotes the reaction [bisphenol A results in increased expression of NLRP3 mRNA]] (PMID 39095152)
- Acetylcysteine inhibits the reaction [Selenium deficiency promotes the reaction [bisphenol A results in increased expression of NLRP3 protein]] (PMID 39095152)
- belnacasan inhibits the reaction [bisphenol A promotes the reaction [Selenium deficiency results in increased expression of NLRP3 mRNA]] (PMID 39095152)
- belnacasan inhibits the reaction [bisphenol A promotes the reaction [Selenium deficiency results in increased expression of NLRP3 protein]] (PMID 39095152)
- belnacasan inhibits the reaction [Selenium deficiency promotes the reaction [bisphenol A results in increased expression of NLRP3 mRNA]] (PMID 39095152)
- belnacasan inhibits the reaction [Selenium deficiency promotes the reaction [bisphenol A results in increased expression of NLRP3 protein]] (PMID 39095152)
- bisphenol A promotes the reaction [Selenium deficiency results in increased expression of NLRP3 mRNA] (PMID 39095152)
- bisphenol A promotes the reaction [Selenium deficiency results in increased expression of NLRP3 protein] (PMID 39095152)
- Selenium deficiency promotes the reaction [bisphenol A results in increased expression of NLRP3 mRNA] (PMID 39095152)
- Selenium deficiency promotes the reaction [bisphenol A results in increased expression of NLRP3 protein] (PMID 39095152)
- Sodium Selenite deficiency promotes the reaction [bisphenol A results in increased expression of NLRP3 protein] (PMID 38626692)
- ursodoxicoltaurine inhibits the reaction [bisphenol A promotes the reaction [Selenium deficiency results in increased expression of NLRP3 mRNA]] (PMID 39095152)
- ursodoxicoltaurine inhibits the reaction [bisphenol A promotes the reaction [Selenium deficiency results in increased expression of NLRP3 protein]] (PMID 39095152)
- ursodoxicoltaurine inhibits the reaction [Selenium deficiency promotes the reaction [bisphenol A results in increased expression of NLRP3 mRNA]] (PMID 39095152)
- ursodoxicoltaurine inhibits the reaction [Selenium deficiency promotes the reaction [bisphenol A results in increased expression of NLRP3 protein]] (PMID 39095152)
- [bisphenol A co-treated with Selenium deficiency] results in increased activity of NOS2 protein (PMID 37012668)
- [bisphenol A co-treated with Selenium deficiency] results in increased expression of NOS2 protein (PMID 35830335)
- bisphenol A promotes the reaction [Selenium deficiency results in increased activity of NOS2 protein] (PMID 35461921)
- bisphenol A promotes the reaction [Selenium deficiency results in increased expression of NOS2 mRNA] (PMID 35461921)
- bisphenol A promotes the reaction [Selenium deficiency results in increased expression of NOS2 protein] (PMID 35461921, 35830335, 37422542)
- Selenium deficiency promotes the reaction [bisphenol A results in increased activity of NOS2 protein] (PMID 35461921)
- Selenium deficiency promotes the reaction [bisphenol A results in increased expression of NOS2 mRNA] (PMID 35461921, 35830335)
- Selenium deficiency promotes the reaction [bisphenol A results in increased expression of NOS2 protein] (PMID 35461921)
- Sodium Selenite deficiency promotes the reaction [bisphenol A results in increased expression of NOS2 mRNA] (PMID 38626692)
- Sodium Selenite deficiency promotes the reaction [bisphenol A results in increased expression of NOS2 protein] (PMID 38626692)
- [bisphenol A co-treated with Selenium deficiency] results in decreased activity of NOS3 protein (PMID 37012668)
- bisphenol A promotes the reaction [Selenium deficiency results in decreased expression of NOS3 protein] (PMID 37422542)
- 4,4',4''-(4-propyl-((1)H)-pyrazole-1,3,5-triyl) tris-phenol inhibits the reaction [bisphenol A results in decreased expression of NQO1 mRNA] (PMID 34363818)
- Acetylcysteine inhibits the reaction [bisphenol A results in decreased expression of NQO1 mRNA] (PMID 34363818)
- Genistein inhibits the reaction [bisphenol A results in decreased expression of NQO1 mRNA] (PMID 34363818)
- 2-(4-morpholinyl)-8-phenyl-4H-1-benzopyran-4-one promotes the reaction [[bisphenol A co-treated with Selenium deficiency] results in decreased expression of OPA1 mRNA] (PMID 37012668)
- 2-(4-morpholinyl)-8-phenyl-4H-1-benzopyran-4-one promotes the reaction [[bisphenol A co-treated with Selenium deficiency] results in decreased expression of OPA1 protein] (PMID 37012668)
- Acetylcysteine inhibits the reaction [[bisphenol A co-treated with Selenium deficiency] results in decreased expression of OPA1 mRNA] (PMID 37012668)
- Acetylcysteine inhibits the reaction [[bisphenol A co-treated with Selenium deficiency] results in decreased expression of OPA1 protein] (PMID 37012668)
- [bisphenol A co-treated with Selenium deficiency] results in decreased expression of OPA1 mRNA (PMID 37012668, 37683847)
- [bisphenol A co-treated with Selenium deficiency] results in decreased expression of OPA1 protein (PMID 37012668, 37683847)
- [bisphenol A co-treated with Sodium Selenite deficiency] results in decreased expression of OPA1 mRNA (PMID 37683847)
- [bisphenol A co-treated with Sodium Selenite deficiency] results in decreased expression of OPA1 protein (PMID 37683847)
- MitoTEMPO inhibits the reaction [[bisphenol A co-treated with Sodium Selenite deficiency] results in decreased expression of OPA1 protein] (PMID 37683847)
- 2-(4-morpholinyl)-8-phenyl-4H-1-benzopyran-4-one promotes the reaction [[bisphenol A co-treated with Selenium deficiency] results in decreased expression of PIK3CA mRNA] (PMID 37012668)
- Acetylcysteine inhibits the reaction [[bisphenol A co-treated with Selenium deficiency] results in decreased expression of PIK3CA mRNA] (PMID 37012668)
- [bisphenol A co-treated with Selenium deficiency] results in decreased expression of PIK3CA mRNA (PMID 37012668)
- Selenium deficiency promotes the reaction [bisphenol A results in decreased expression of PIK3CA mRNA] (PMID 35616291)
- Selenium deficiency promotes the reaction [bisphenol A results in decreased phosphorylation of PIK3CA protein] (PMID 35616291)
- 3-methyladenine inhibits the reaction [[bisphenol A co-treated with Sodium Selenite deficiency] results in increased expression of PINK1 mRNA] (PMID 37683847)
- 3-methyladenine inhibits the reaction [[bisphenol A co-treated with Sodium Selenite deficiency] results in increased expression of PINK1 protein] (PMID 37683847)
- [bisphenol A co-treated with Selenium deficiency] results in increased expression of PINK1 mRNA (PMID 37683847)
- [bisphenol A co-treated with Selenium deficiency] results in increased expression of PINK1 protein (PMID 37683847)
- [bisphenol A co-treated with Sodium Selenite deficiency] results in increased expression of PINK1 mRNA (PMID 37683847)
- [bisphenol A co-treated with Sodium Selenite deficiency] results in increased expression of PINK1 protein (PMID 37683847)
- MitoTEMPO inhibits the reaction [[bisphenol A co-treated with Sodium Selenite deficiency] results in increased expression of PINK1 mRNA] (PMID 37683847)
- MitoTEMPO inhibits the reaction [[bisphenol A co-treated with Sodium Selenite deficiency] results in increased expression of PINK1 protein] (PMID 37683847)
- Sirolimus promotes the reaction [[bisphenol A co-treated with Sodium Selenite deficiency] results in increased expression of PINK1 mRNA] (PMID 37683847)
- Sirolimus promotes the reaction [[bisphenol A co-treated with Sodium Selenite deficiency] results in increased expression of PINK1 protein] (PMID 37683847)
- Fulvestrant inhibits the reaction [bisphenol A results in increased expression of PIWIL1 mRNA] (PMID 29113915)
- 4-(6-bromo-1,3-benzodioxol-5-yl)-3a,4,5,9b-3H-cyclopenta(c)quinoline inhibits the reaction [bisphenol A results in increased expression of PPARA mRNA] (PMID 37454720)
- bisphenol A promotes the reaction [Dietary Fats results in increased expression of PPARG mRNA] (PMID 33010594)
- 4-(6-bromo-1,3-benzodioxol-5-yl)-3a,4,5,9b-3H-cyclopenta(c)quinoline inhibits the reaction [bisphenol A results in increased expression of PRKAA1 mRNA] (PMID 37454720)
- Selenium deficiency promotes the reaction [bisphenol A results in increased expression of PRKAA1 mRNA] (PMID 35830335)
- 3-methyladenine inhibits the reaction [[bisphenol A co-treated with Sodium Selenite deficiency] results in increased expression of PRKN mRNA] (PMID 37683847)
- 3-methyladenine inhibits the reaction [[bisphenol A co-treated with Sodium Selenite deficiency] results in increased expression of PRKN protein] (PMID 37683847)
- [bisphenol A co-treated with Selenium deficiency] results in increased expression of PRKN mRNA (PMID 37683847)
- [bisphenol A co-treated with Selenium deficiency] results in increased expression of PRKN protein (PMID 37683847)
- [bisphenol A co-treated with Sodium Selenite deficiency] results in increased expression of PRKN mRNA (PMID 37683847)
- [bisphenol A co-treated with Sodium Selenite deficiency] results in increased expression of PRKN protein (PMID 37683847)
- MitoTEMPO inhibits the reaction [[bisphenol A co-treated with Sodium Selenite deficiency] results in increased expression of PRKN mRNA] (PMID 37683847)
- MitoTEMPO inhibits the reaction [[bisphenol A co-treated with Sodium Selenite deficiency] results in increased expression of PRKN protein] (PMID 37683847)
- Sirolimus promotes the reaction [[bisphenol A co-treated with Sodium Selenite deficiency] results in increased expression of PRKN mRNA] (PMID 37683847)
- Sirolimus promotes the reaction [[bisphenol A co-treated with Sodium Selenite deficiency] results in increased expression of PRKN protein] (PMID 37683847)
- bisphenol A promotes the reaction [Selenium deficiency results in decreased expression of PRXL2A mRNA] (PMID 35830335)
- Selenium deficiency promotes the reaction [bisphenol A results in decreased expression of PRXL2A mRNA] (PMID 35830335)
